(4Z,7Z,10Z,13Z,16Z)-Docosapentaenoyl-CoA (cpd14894) in ModelSEED biochemistry

formula C43H64N7O17P3S, charge -4, mass 1076.0; SMILES CCCCC/C=C\C/C=C\C/C=C\C/C=C\C/C=C\CCC(=O)SCCNC(=O)CCNC(=O)[C@H](O)C(C)(C)COP(=O)([O-])OP(=O)([O-])OC[C@H]1O[C@@H](n2cnc3c(N)ncnc32)[C@H](O)[C@@H]1OP(=O)([O-])[O-]; InChIKey QKBTYZDPVNTERQ-UWVCYPHHSA-J

Synonyms: (4Z,7Z,10Z,13Z,16Z)-docosa-4,7,10,13,16-pentaenoyl-Coa; C22:5(n-6)-CoA(4-)

KEGG C16173; MetaCyc CPD-17365; ChEBI 76368; BiGG dcsptn1coa

Formed in:
- O2 + 2 H+ + (7Z,10Z,13Z,16Z)-Docosatetraenoyl-CoA + 2 FERROCYTOCHROME-B5 <=> 2 H2O + (4Z,7Z,10Z,13Z,16Z)-Docosapentaenoyl-CoA + 2 FERRICYTOCHROME-B5 (rxn40842)
- O2 + 2 H+ + (7Z,10Z,13Z,16Z)-Docosatetraenoyl-CoA + Donor-H2 <=> 2 H2O + (4Z,7Z,10Z,13Z,16Z)-Docosapentaenoyl-CoA + Sulfur-Acceptors (rxn51033)
- O2 + 2 H+ + (7Z,10Z,13Z,16Z)-Docosatetraenoyl-CoA + 2 Fe(II)-[cytochrome b5] <=> 2 H2O + (4Z,7Z,10Z,13Z,16Z)-Docosapentaenoyl-CoA + 2 Fe(III)-[cytochrome b5] (rxn55507)
Consumed in:
- Acetyl-CoA + (4Z,7Z,10Z,13Z,16Z)-Docosapentaenoyl-CoA <=> CoA + (6Z,9Z,12Z,15Z,18Z)-3-Oxotetracosapenta-6,9,12,15,18-enoyl-CoA (rxn07743, EC 2.3.1.16)